Regulon: LexA regulon
Species: Bacillus amyloliquefaciens FZB42
Database: RegPrecise 3
Biological process: SOS response
Effector: DNA damage
Regulator family: LexA
Regulator locus tag: RBAM_017650
Regulog: LexA - Bacillales
Regulator type: Transcription factor
Regulation mode: repressor
Size: 36 genes in 21 operons
Method: comparative genomics reconstruction; positions are relative to the first gene's start codon

Regulated operons:
- yqjW. Site: CAGAACAAATGTTCCC at -28 (score 4.3). Genes: yqjW (RBAM_021830): DNA polymerase IV (EC 2.7.7.7).
- yqhH-yqhG. Site: TCGAGCAAGAGTTCTT at -243 (score 4.1). Genes: yqhH (RBAM_022900): Uncharacterized ATP-dependent helicase YqhH, SNF2 family; yqhG (RBAM_022910): Hypothetical protein.
- ypuD. Site: CAGAACATAAATTCGT at -177 (score 4.7). Genes: ypuD (RBAM_021430): Hypothetical protein.
- yneB-ynzC-tkt-yneE-yneF. Sites: ACAAACATAGGTTCGA at -426 (score 5.1); AGAAACGTTTGTTCGT at -396 (score 4.4); GCGAACAAACATTCTT at -359 (score 4.1). Genes: yneB (RBAM_017670): Site-specific recombinase, DNA invertase; ynzC (RBAM_017680): Hypothetical protein; tkt (RBAM_017690): Transketolase (EC 2.2.1.1); yneE (RBAM_017700): Hypothetical protein; yneF (RBAM_017710): Hypothetical protein.
- ykvR. Site: GGGAACGTATGTTTGT at -111 (score 4.2). Genes: ykvR (RBAM_013560): Hypothetical protein.
- yhjD. Site: AAGAACAAAGGTTCTC at -40 (score 4.7). Genes: yhjD (RBAM_010690): Hypothetical protein.
- uvrC. Site: AAAAACAAATGTTCGT at -62 (score 5.2). Genes: uvrC (RBAM_025550): Excinuclease ABC subunit C.
- uvrB-uvrA. Site: TCGAACTTTAGTTCGT at -90 (score 5). Genes: uvrB (RBAM_032310): Excinuclease ABC subunit B; uvrA (RBAM_032300): Excinuclease ABC subunit A.
- sda. Site: CAGAACGATTGTTCTT at -144 (score 4.4). Genes: sda (RBAM_023990): Sporulation inhibitor sda.
- recA. Site: CCGAATATGCGTTCGC at -86 (score 4.7). Genes: recA (RBAM_016780): Recombination protein A.
- parE-parC. Site: GCGAACTCATGTTCTT at -243 (score 4.3). Genes: parE (RBAM_017900): Topoisomerase IV subunit B (EC 5.99.1.-); parC (RBAM_017910): Topoisomerase IV subunit A (EC 5.99.1.-).
- lexA. Sites: AAGAATGTTTGTTCGC at -140 (score 4.5); ACGAACAAACGTTTCT at -103 (score 4.4); TCGAACCTATGTTTGT at -73 (score 5.1). Genes: lexA (RBAM_017650): SOS-response transcriptional repressor.
- hupA. Site: AGGAATATTTGTTCGG at -282 (score 4.5). Genes: hupA (RBAM_020950): DNA-binding protein HU 1.
- dnaE-ytsJ. Site: AAGAACATTTGTTTCT at -69 (score 4.5). Genes: dnaE (RBAM_026280): DNA polymerase III alpha subunit (EC 2.7.7.7); ytsJ (RBAM_026270): NADP-dependent malic enzyme (EC 1.1.1.40).
- dinB. Site: AGGAACGTACGTTCTG at -38 (score 4.1). Genes: dinB (RBAM_037680): Nuclease inhibitor.
- aprX. Site: ACGAACAAAAGTTCCA at -146 (score 4.5). Genes: aprX (RBAM_017070): Alkaline serine protease.
- yhaO-yhaN-yhaM-yhaL. Site: CAGAACGTGCATTCGT at -70 (score 3.9). Genes: yhaO (RBAM_010150): DNA repair exonuclease family protein YhaO; yhaN (RBAM_010160): DNA double-strand break repair rad50 ATPase; yhaM (RBAM_010170): 3'-5' exoribonuclease yhaM (EC 3.1.-.-); yhaL (RBAM_010180): Conserved hypothetical protein.
- ytrH-ytrI. Site: AGAAACAAATGTTCTT at -80 (score 4.7). Genes: ytrH (RBAM_026290): Sporulation membrane protein; ytrI (RBAM_026300): Sporulation membrane protein.
- pcrA-ligA-yerH. Site: TAGAACATATGTTTGA at -32 (score 5.2). Genes: pcrA (RBAM_007010): ATP-dependent DNA helicase; ligA (RBAM_007020): NAD-dependent DNA ligase; yerH (RBAM_007030): Putative lipoprotein.
- yhjE-sipV. Site: GAGAACCTTTGTTCTT at -128 (score 4.4). Genes: yhjE (RBAM_010700): Alkaline phosphatase like protein; sipV (RBAM_010710): Signal peptidase I (EC 3.4.21.89).
- xkdA. Site: AAGAACATATGTTCGA at -30 (score 5.4). Genes: xkdA (RBAM_012500): Phage-like element PBSX protein xkdA.
